Reaction: 7-hydroxydodecanoate (MNXM28700) + [Oxidized NADPH---hemoprotein reductase] (MNXM729103) + H2O (WATER) = dodecanoate (MNXM402) + [Reduced NADPH---hemoprotein reductase] (MNXM728239) + O2 (MNXM735438)
Not balanced or not checked.
Compounds:
- 7-hydroxydodecanoate (MNXM28700; chebi:84921), C12H23O3, charge -1, SMILES CCCCCC(O)CCCCCC(=O)[O-]
- [Oxidized NADPH---hemoprotein reductase] (MNXM729103; keggC:C03161)
- H2O (WATER; mnx:WATER), H2O, charge 0, SMILES [H]O[H]
- dodecanoate (MNXM402; chebi:18262), C12H23O2, charge -1, SMILES CCCCCCCCCCCC(=O)[O-]
- [Reduced NADPH---hemoprotein reductase] (MNXM728239; keggC:C03024)
- O2 (MNXM735438; chebi:15379), O2, charge 0, SMILES O=O

The same reaction in each source database:
- KEGG: Dodecanoic acid + [Reduced NADPH---hemoprotein reductase] + Oxygen <=> 7-Hydroxydodecanoate + [Oxidized NADPH---hemoprotein reductase] + H2O

Names: dodecanoate,[reduced NADPH---hemoprotein reductase]:oxygen oxidoreductase (7-hydroxylating); laurate 7-monooxygenase
EC numbers: 1.14.14.130 (laurate 7-monooxygenase)
Source identifiers: KEGG R11054
MetaNetX MNXR150985
